Curated chemical-gene interactions, Comparative Toxicogenomics Database
Organism: organism not stated

The compound results in decreased activity of protein:
- MAOA, MAOB (PMID 14531724)

Effects on cell and tissue processes:
- [the compound co-treated with Phenylpropanolamine] results in increased regulation of blood pressure, in Cardiovascular System (PMID 14531724)
- [the compound co-treated with Pseudoephedrine] results in increased regulation of blood pressure, in Cardiovascular System (PMID 14531724)

Compound: Linezolid (MeSH D000069349)
